# DEAD-box helicases
Organism: Homo sapiens
Source: HGNC, mainclass

Members (41):
1. DDX1, DDX10, DDX11, DDX12P, DDX17, DDX18, DDX19A, DDX19B, DDX20, DDX21, DDX23, DDX24, DDX25, DDX27, DDX28, DDX31, DDX39A, DDX39B, DDX3X, DDX3Y, DDX4, DDX41, DDX42, DDX43, DDX46, DDX47, DDX49, DDX5, DDX50, DDX51, DDX52, DDX53, DDX54, DDX55, DDX56, DDX59, DDX6, EIF4A1, EIF4A2, EIF4A3, RIGI